Automatic matches of the figure's words to Homo sapiens gene names (unchecked): CRK, MAPK14, MAPK1, AIMP2, GRAP2, AHSA1, POLDIP2, MAPK11, MAPK12, MAPK13, MAPK3, MAPK8, MAPK9, MAPK10, SNAI1, TGFB1, EPHB2, CDH1, FZR1, MMP2, CDH2, ITK, SLC22A3

Caption: Schematic representation of transforming growth factor-beta1 (TGF-β1)-induced epithelial-mesenchymal transition (EMT) and role of lobeglitazone (LGZ), a peroxisome proliferator-activated receptor gamma (PPAR-γ) agonist in BRAFV600E-mutated papillary thyroid carcinoma cells. LGZ suppresses the p38 mitogen-activated protein kinase (MAPK) signaling pathway and finally reduces migration and invasion of papillary thyroid carcinoma (PTC) cells induced by TGF-β1. “→” indicates promotion; “⊥” indicates inhibition. ERK, extracellular signal-regulated kinase.
Paper: Lobeglitazone, A Peroxisome Proliferator-Activated Receptor-Gamma Agonist, Inhibits Papillary Thyroid Cancer Cell Migration and Invasion by Suppressing p38 MAPK Signaling Pathway. Jun-Qing Jin, et al. Endocrinol Metab (Seoul). 2021 Oct;36(5):1095-1110. PMC8566138, F7
Pathway figure: Lobeglitazone, A Peroxisome Proliferator-Activated Receptor-Gamma Agonist, Inhibits Papillary Thyroid Cancer Cell Migration and Invasion by Suppressing p38 MAPK Signaling Pathway
